Reaction: succinyl-CoA:acetate CoA-transferase
KEGG reaction R10343

## Equation
Succinyl-CoA + Acetate <=> Acetyl-CoA + Succinate

## Compounds
* Acetyl-CoA (C00024, C23H38N7O17P3S)
* Acetate (C00033, C2H4O2)
* Succinate (C00042, C4H6O4)
* Succinyl-CoA (C00091, C25H40N7O19P3S)

## Substrate-product pairs
* Acetyl-CoA / Acetate (RC00012)
* Succinate / Succinyl-CoA (RC00014)

## Pathways
* Citrate cycle (TCA cycle) (map00020)
* Pyruvate metabolism (map00620)
* Butanoate metabolism (map00650)
* Metabolic pathways (map01100)
* Biosynthesis of secondary metabolites (map01110)
* Microbial metabolism in diverse environments (map01120)
* Carbon metabolism (map01200)

## Modules
* Citrate cycle (TCA cycle, Krebs cycle) (M00009)
* Citrate cycle, second carbon oxidation, 2-oxoglutarate => oxaloacetate (M00011)

## Enzymes
* succinyl-CoA:acetate CoA-transferase (EC 2.8.3.18)

## Orthologs
* succinyl-CoA:acetate CoA-transferase (aarC, cat1, K18118)

## Cross-references
* RHEA: 35714
